Regulator: TEC1
Species: Saccharomyces cerevisiae S288C
Database: Saccharomyces Genome Database
Regulator gene: YBR083W, Tec1p

Activated targets (42):
- HTB2 (YBL002W), histone H2B: microarray RNA expression level, signal transduction
- ALG14 (YBR070C), N-acetylglucosaminyldiphosphodolichol N-acetylglucosaminyltransferase anchoring subunit ALG14: microarray RNA expression level, signal transduction
- TKL2 (YBR117C), transketolase TKL2: microarray RNA expression level, signal transduction
- SRD1 (YCR018C), Srd1p: microarray RNA expression level, signal transduction
- DHH1 (YDL160C), DExD/H-box ATP-dependent RNA helicase DHH1: microarray RNA expression level, signal transduction
- ENT1 (YDL161W), epsin: microarray RNA expression level, signal transduction
- FMP45 (YDL222C), Fmp45p: microarray RNA expression level, signal transduction
- PST1 (YDR055W), Pst1p: microarray RNA expression level, signal transduction
- MTC7 (YEL033W), Mtc7p: microarray RNA expression level, signal transduction
- RNR1 (YER070W), ribonucleotide-diphosphate reductase subunit RNR1: microarray RNA expression level, signal transduction
- SSA4 (YER103W), Hsp70 family chaperone SSA4: microarray RNA expression level, signal transduction
- MPT5 (YGL178W), Mpt5p: microarray RNA expression level, signal transduction
- GPC1 (YGR149W), glycerophosphocholine acyltransferase: microarray RNA expression level, signal transduction
- RTA1 (YGR213C), Rta1p: microarray RNA expression level, signal transduction
- AIM17 (YHL021C), Aim17p: microarray RNA expression level, signal transduction
- SPO12 (YHR152W), Spo12p: microarray RNA expression level, signal transduction
- LIN1 (YHR156C), U5 snRNP complex subunit LIN1: microarray RNA expression level, signal transduction
- PRM5 (YIL117C), pheromone-regulated protein PRM5: microarray RNA expression level, signal transduction
- GAT4 (YIR013C), Gat4p: microarray RNA expression level, signal transduction
- FLO11 (YIR019C), Flo11p: microarray RNA expression level, signal transduction
- TPH3 (YJL016W), Tph3p: microarray RNA expression level, signal transduction
- IRC9 (YJL142C), Irc9p: microarray RNA expression level, signal transduction
- PGU1 (YJR153W), endo-polygalacturonase: microarray RNA expression level, signal transduction
- KTR2 (YKR061W), mannosyltransferase KTR2: microarray RNA expression level, signal transduction
- NFG1 (YLR042C), Nfg1p: microarray RNA expression level, signal transduction
- YPS1 (YLR120C), aspartyl protease: microarray RNA expression level, signal transduction
- MID2 (YLR332W), Mid2p: microarray RNA expression level, signal transduction
- SFP1 (YLR403W), zinc-coordinating transcription factor SFP1: microarray RNA expression level, signal transduction
- PUN1 (YLR414C), Pun1p: microarray RNA expression level, signal transduction
- CAR2 (YLR438W), ornithine-oxo-acid transaminase: microarray RNA expression level, signal transduction
- TSL1 (YML100W), trehalose 6-phosphate synthase/phosphatase complex subunit: microarray RNA expression level, signal transduction
- STO1 (YMR125W), Sto1p: microarray RNA expression level, signal transduction
- DDR48 (YMR173W), DNA damage-responsive protein 48: microarray RNA expression level, signal transduction; microarray RNA expression level
- COG5 (YNL051W), Golgi transport complex subunit COG5: microarray RNA expression level, signal transduction
- ASI2 (YNL159C), Asi2p: microarray RNA expression level, signal transduction
- BNI5 (YNL166C), Bni5p: microarray RNA expression level, signal transduction
- WSC2 (YNL283C), Wsc2p: microarray RNA expression level, signal transduction; chromatin immunoprecipitation-chip
- RTS2 (YOR077W), Rts2p: microarray RNA expression level, signal transduction
- YOR225W: microarray RNA expression level, signal transduction
- SRL1 (YOR247W), Srl1p: microarray RNA expression level, signal transduction
- YOR248W: microarray RNA expression level, signal transduction
- YPL114W: microarray RNA expression level, signal transduction

Targets with no stated sign (123):
- SNR61 (snR61), ncRNA: chromatin immunoprecipitation-chip
- ERP2 (YAL007C), Erp2p: microarray RNA expression level
- YAR009C, truncated gag-pol fusion protein: microarray RNA expression level
- YAR010C, gag protein: microarray RNA expression level
- BUD14 (YAR014C), protein phosphatase regulator BUD14: chromatin immunoprecipitation-chip
- ADE1 (YAR015W), phosphoribosylaminoimidazolesuccinocarboxamide synthase: chromatin immunoprecipitation-chip
- YBL005W-A, gag protein: microarray RNA expression level
- YBL005W-B, gag-pol fusion protein: microarray RNA expression level
- FUS3 (YBL016W), mitogen-activated serine/threonine-protein kinase FUS3: chromatin immunoprecipitation-chip
- PEP1 (YBL017C), type I sorting receptor: chromatin immunoprecipitation-chip
- YBR012W-A, gag protein: microarray RNA expression level
- UBC4 (YBR082C), E2 ubiquitin-conjugating protein UBC4: chromatin immunoprecipitation-chip
- TEC1 (YBR083W), Tec1p: chromatin immunoprecipitation-chip
- YCL020W, gag protein: microarray RNA expression level
- CDC48 (YDL126C), AAA family ATPase CDC48: chromatin immunoprecipitation-chip
- PCL2 (YDL127W), cyclin PCL2: chromatin immunoprecipitation-chip
- YDR034C-A, uncharacterized protein: microarray RNA expression level
- YDR034C-C, gag protein: microarray RNA expression level
- YDR034C-D, gag-pol fusion protein: microarray RNA expression level
- YDR098C-A, gag protein: microarray RNA expression level
- YDR098C-B, gag-pol fusion protein: microarray RNA expression level
- YDR170W-A, gag protein: microarray RNA expression level
- YDR210W-A, gag protein: microarray RNA expression level
- YDR261C-C, gag protein: microarray RNA expression level
- YDR261C-D, gag-pol fusion protein: microarray RNA expression level
- YDR261W-A, gag protein: microarray RNA expression level
- GIC2 (YDR309C), Gic2p: chromatin immunoprecipitation-chip
- YDR316W-A, gag protein: microarray RNA expression level
- YDR316W-B, gag-pol fusion protein: microarray RNA expression level
- YDR365W-A, gag protein: microarray RNA expression level
- YDR365W-B, gag-pol fusion protein: microarray RNA expression level
- MOR1 (YDR366C), Mor1p: microarray RNA expression level
- UTR2 (YEL040W), chitin transglycosylase UTR2: chromatin immunoprecipitation-chip
- SHO1 (YER118C), osmosensor SHO1: chromatin immunoprecipitation-chip
- YER137C-A, gag protein: microarray RNA expression level
- YER138C, gag-pol fusion protein: microarray RNA expression level
- YER138W-A, uncharacterized protein: microarray RNA expression level
- YER159C-A, gag protein: microarray RNA expression level
- YFL002W-A, gag-pol fusion protein: microarray RNA expression level
- YFL002W-B, gag protein: microarray RNA expression level
- ACT1 (YFL039C), actin: chromatin immunoprecipitation-chip
- PYC1 (YGL062W), pyruvate carboxylase 1: chromatin immunoprecipitation-chip
- MSB2 (YGR014W), Msb2p: chromatin immunoprecipitation-chip
- YGR027W-A, gag protein: microarray RNA expression level
- YGR027W-B, gag-pol fusion protein: microarray RNA expression level
- YGR038C-A, gag protein: microarray RNA expression level
- YGR161C-C, gag protein: microarray RNA expression level
- YGR161C-D, gag-pol fusion protein: microarray RNA expression level
- YGR161W-A, gag protein: microarray RNA expression level
- YGR161W-B, gag-pol fusion protein: microarray RNA expression level
- TOS2 (YGR221C), Tos2p: chromatin immunoprecipitation-chip
- PET54 (YGR222W), Pet54p: chromatin immunoprecipitation-chip
- YHR214C-B, gag-pol fusion protein: microarray RNA expression level
- YHR214C-C, gag protein: microarray RNA expression level
- YIL060W, uncharacterized protein: microarray RNA expression level
- RHO3 (YIL118W), Rho family GTPase RHO3: chromatin immunoprecipitation-chip
- RPI1 (YIL119C), Rpi1p: chromatin immunoprecipitation-chip
- SIM1 (YIL123W), putative glucosidase SIM1: chromatin immunoprecipitation-chip
- AIM23 (YJL131C), Aim23p: microarray RNA expression level
- MNN5 (YJL186W), alpha-1,2-mannosyltransferase MNN5: chromatin immunoprecipitation-chip
- SWE1 (YJL187C), tyrosine protein kinase SWE1: chromatin immunoprecipitation-chip
- YJR026W, gag protein: microarray RNA expression level
- YJR027W, gag-pol fusion protein: microarray RNA expression level
- YJR028W, gag protein: microarray RNA expression level
- YJR029W, gag-pol fusion protein: microarray RNA expression level
- YKL096C-B, uncharacterized protein: chromatin immunoprecipitation-chip
- CWP2 (YKL096W-A), Cwp2p: chromatin immunoprecipitation-chip
- GFA1 (YKL104C), glutamine--fructose-6-phosphate transaminase (isomerizing) GFA1: chromatin immunoprecipitation-chip
- SRL3 (YKR091W), DNA-binding protein SRL3: chromatin immunoprecipitation-chip
- YLR035C-A, gag-pol fusion protein: microarray RNA expression level
- RAX2 (YLR084C), Rax2p: chromatin immunoprecipitation-chip
- YLR157C-A, gag protein: microarray RNA expression level
- YLR157C-B, gag-pol fusion protein: microarray RNA expression level
- YLR227W-A, gag protein: microarray RNA expression level
- YLR227W-B, gag-pol fusion protein: microarray RNA expression level
- HAP1 (YLR256W), Hap1p: microarray RNA expression level
- YLR256W-A, gag protein: microarray RNA expression level
- GAS2 (YLR343W), 1,3-beta-glucanosyltransferase: microarray RNA expression level
- YLR410W-A, gag protein: microarray RNA expression level
- YLR410W-B, gag-pol fusion protein: microarray RNA expression level
- YML039W, gag-pol fusion protein: microarray RNA expression level
- YML040W, gag protein: microarray RNA expression level
- YML045W, gag-pol fusion protein: microarray RNA expression level
- YML045W-A, gag protein: microarray RNA expression level
- YMR045C, gag-pol fusion protein: microarray RNA expression level
- YMR046C, gag protein: microarray RNA expression level
- YMR046W-A: microarray RNA expression level
- YMR050C, gag-pol fusion protein: microarray RNA expression level
- YMR051C, gag protein: microarray RNA expression level
- KAR5 (YMR065W), Kar5p: chromatin immunoprecipitation-chip
- GID8 (YMR135C), glucose-induced degradation complex subunit GID8: chromatin immunoprecipitation-chip
- GAT2 (YMR136W), Gat2p: chromatin immunoprecipitation-chip
- YMR173W-A: microarray RNA expression level
- DML1 (YMR211W), Dml1p: microarray RNA expression level
- FUS2 (YMR232W), Fus2p: chromatin immunoprecipitation-chip
- MSG5 (YNL053W), tyrosine/serine/threonine protein phosphatase MSG5: chromatin immunoprecipitation-chip
- YNL054W-A, gag protein: microarray RNA expression level
- YNL054W-B, gag-pol fusion protein: microarray RNA expression level
- POP3 (YNL282W), Pop3p: chromatin immunoprecipitation-chip
- YNL284C-A, gag protein: microarray RNA expression level
- YNL284C-B, gag-pol fusion protein: microarray RNA expression level
- PCL1 (YNL289W), Pcl1p: chromatin immunoprecipitation-chip
- NOG2 (YNR053C), putative GTPase NOG2: microarray RNA expression level
- YOL103W-A, gag protein: microarray RNA expression level
- YOL103W-B, gag-pol fusion protein: microarray RNA expression level
- NDJ1 (YOL104C), Ndj1p: microarray RNA expression level
- WSC3 (YOL105C), Wsc3p: chromatin immunoprecipitation-chip
- FRE7 (YOL152W), putative ferric-chelate reductase: microarray RNA expression level
- HMS1 (YOR032C), Hms1p: microarray RNA expression level
- YOR142W-B, gag-pol fusion protein: microarray RNA expression level
- YOR192C-A, gag protein: microarray RNA expression level
- YOR192C-B, gag-pol fusion protein: microarray RNA expression level
- SVS1 (YPL163C), Svs1p: chromatin immunoprecipitation-chip
- YPL257W-A, gag protein: microarray RNA expression level
- YPL257W-B, gag-pol fusion protein: microarray RNA expression level
- PDH1 (YPR002W), putative 2-methylcitrate dehydratase: microarray RNA expression level
- NVJ2 (YPR091C), Nvj2p: microarray RNA expression level
- THI22 (YPR121W), putative phosphomethylpyrimidine kinase: microarray RNA expression level
- YPR137C-B, gag-pol fusion protein: microarray RNA expression level
- YPR148C, uncharacterized protein: microarray RNA expression level
- YPR158C-D, gag-pol fusion protein: microarray RNA expression level
- YPR158W-A, gag protein: chromatin immunoprecipitation-chip; microarray RNA expression level
- YPR158W-B, gag-pol fusion protein: chromatin immunoprecipitation-chip; microarray RNA expression level
